Reaction: Dihydroshikonofuran <=> Dihydroechinofuran
KEGG reaction R09046

Equation
Dihydroshikonofuran <=> Dihydroechinofuran

Compounds
Dihydroechinofuran (C18134, C16H18O3)
Dihydroshikonofuran (C18135, C16H20O3)

Substrate-product pairs
Dihydroechinofuran / Dihydroshikonofuran (RC01360)

Pathways
Ubiquinone and other terpenoid-quinone biosynthesis (map00130)
